EC 1.14.14.44: phenylacetaldehyde oxime monooxygenase (BRENDA)
Synonyms: CYP71AN24
KEGG pathways: Biosynthesis of secondary metabolites; Cyanoamino acid metabolism; Microbial metabolism in diverse environments
MetaCyc pathways: prunasin and amygdalin biosynthesis

Protein in Prunus mume: CYP71AN24 (A0A068Q609) (var. Sieb. et Zucc.) [Yamaguchi 2014]
Natural substrates and products in Prunus mume: (E)-phenylacetaldehyde oxime -> (Z)-phenylacetaldehyde oxime [Yamaguchi 2014]; (E)-phenylacetaldehyde oxime + [reduced NADPH-hemoprotein reductase] + O2 -> (R)-mandelonitrile + [oxidized NADPH-hemoprotein reductase] + 2 H2O (product: overall reaction) [Yamaguchi 2014]; (Z)-phenylacetaldehyde oxime -> phenylacetonitrile + H2O [Yamaguchi 2014]; phenylacetonitrile + [reduced NADPH-hemoprotein reductase] + O2 -> (R)-mandelonitrile + [oxidized NADPH-hemoprotein reductase] + H2O [Yamaguchi 2014]
Substrates and products in Prunus mume: 4-hydroxyphenylacetaldoxime + [reduced NADPH-hemoprotein reductase] + O2 -> hydroxy(4-hydroxyphenyl)acetonitrile + [oxidized NADPH-hemoprotein reductase] + 2 H2O (product: overall reaction) [Yamaguchi 2014]; 4-hydroxyphenylacetonitrile + [reduced NADPH-hemoprotein reductase] + O2 -> hydroxy(4-hydroxyphenyl)acetonitrile + [oxidized NADPH-hemoprotein reductase] + 2 H2O [Yamaguchi 2014]; indole-3-acetaldoxime + [reduced NADPH-hemoprotein reductase] + O2 -> hydroxy(1H-indol-3-yl)acetonitrile + [oxidized NADPH-hemoprotein reductase] + 2 H2O (reaction of EC 1.14.14.45; product: overall reaction) [Yamaguchi 2014]; indole-3-acetonitrile + [reduced NADPH-hemoprotein reductase] + O2 -> hydroxy(1H-indol-3-yl)acetonitrile + [oxidized NADPH-hemoprotein reductase] + 2 H2O (reaction of EC 1.14.14.45) [Yamaguchi 2014]; enzyme converts aromatic aldoximes and nitriles to the corresponding hydroxynitriles. No substrates: aliphatic substrates 2-methylpropanal oxime and 2-methylpropanenitrile [Yamaguchi 2014]
Cofactors in Prunus mume: cytochrome P450 [Yamaguchi 2014]
KM in Prunus mume: 0.0039 mM for (E)-phenylacetaldehyde oxime (pH 7.6, 30°C) [Yamaguchi 2014]; 0.007 mM for 4-hydroxyphenylacetaldoxime (pH 7.6, 30°C) [Yamaguchi 2014]; 0.0082 mM for indole-3-acetaldoxime (pH 7.6, 30°C) [Yamaguchi 2014]; 0.0185 mM for phenylacetonitrile (pH 7.6, 30°C) [Yamaguchi 2014]; 0.195 mM for 4-Hydroxyphenylacetonitrile (pH 7.6, 30°C) [Yamaguchi 2014]; 0.751 mM for indole-3-acetonitrile (pH 7.6, 30°C) [Yamaguchi 2014]
kcat in Prunus mume: 0.028 s-1 for indole-3-acetaldoxime (pH 7.6, 30°C) [Yamaguchi 2014]; 0.1 s-1 for indole-3-acetonitrile (pH 7.6, 30°C) [Yamaguchi 2014]; 0.4 s-1 for phenylacetonitrile (pH 7.6, 30°C) [Yamaguchi 2014]; 0.57 s-1 for 4-Hydroxyphenylacetonitrile (pH 7.6, 30°C) [Yamaguchi 2014]; 0.62 s-1 for 4-hydroxyphenylacetaldoxime (pH 7.6, 30°C) [Yamaguchi 2014]; 0.77 s-1 for (E)-phenylacetaldehyde oxime (pH 7.6, 30°C) [Yamaguchi 2014]
Source tissue in Prunus mume: leaf [Yamaguchi 2014]; seedling [Yamaguchi 2014]
Names used in Prunus mume: CYP71AN24 [Yamaguchi 2014]

References:
[Yamaguchi 2014] Yamaguchi, T.; Yamamoto, K.; Asano, Y. Identification and characterization of CYP79D16 and CYP71AN24 catalyzing the first and second steps in L-phenylalanine-derived cyanogenic glycoside biosynthesis in the Japanese apricot, Prunus mume Sieb. et Zucc (2014), Plant Mol. Biol., 86, 215-223.